# HHV6 CC-chemokine receptor U12
KEGG ortholog K23431
Symbol: HHV6-U12

Pathways:
Viral protein interaction with cytokine and cytokine receptor (map04061)

Functional classification:
KEGG Orthology (KO) > Brite Hierarchies > Viral protein families > Viral proteins
Viral proteins > dsDNA viruses > Human herpesvirus 6
Viral network perturbations [br03223.html] > Cytokine-cytokine receptor interaction

References:
Dominguez G et al. Human herpesvirus 6B genome sequence: coding content and comparison with human herpesvirus 6A. J Virol 73:8040-52 (1999) doi:10.1128/JVI.73.10.8040-8052.1999
Isegawa Y et al. Human herpesvirus 6 open reading frame U12 encodes a functional beta-chemokine receptor. J Virol 72:6104-12 (1998) PMID:9621074
